MNXR201055: reaction in the MetaNetX namespace

Reaction: H(+) (MNXM1) + NADPH (MNXM738702) + 2-octanone (MNXM99911) = (2R)-octan-2-ol (MNXM30839) + NADP(+) (MNXM5)
Mass and charge balanced.
Compounds:
- H(+) (MNXM1; mnx:PROTON), H, charge 1, SMILES [H+]
- NADPH (MNXM738702; chebi:57783), C21H26N7O17P3, charge -4, SMILES NC(=O)C1=CN([C@@H]2O[C@H](COP(=O)([O-])OP(=O)([O-])OC[C@H]3O[C@@H](N4C=NC5=C4N=CN=C5N)[C@H](OP(=O)([O-])[O-])[C@@H]3O)[C@@H](O)[C@H]2O)C=CC1
- 2-octanone (MNXM99911; chebi:87434), C8H16O, charge 0, SMILES CCCCCCC(C)=O
- (2R)-octan-2-ol (MNXM30839; chebi:37871), C8H18O, charge 0, SMILES CCCCCC[C@@H](C)O
- NADP(+) (MNXM5; chebi:58349), C21H25N7O17P3, charge -3, SMILES NC(=O)C1=CC=C[N+]([C@@H]2O[C@H](COP(=O)([O-])OP(=O)([O-])OC[C@H]3O[C@@H](N4C=NC5=C4N=CN=C5N)[C@H](OP(=O)([O-])[O-])[C@@H]3O)[C@@H](O)[C@H]2O)=C1

The same reaction in each source database:
- Rhea 68148: 2-octanone + NADPH + H(+) = (2R)-octan-2-ol + NADP(+)
